Organism: Campylobacter jejuni subsp. jejuni serotype O:23/36 (strain 81-176)

Sub-pathway: D-glyceraldehyde 3-phosphate and beta-D-fructose 6-phosphate from D-ribose 5-phosphate and D-xylulose 5-phosphate (non-oxidative stage)
Step 2 of 3: Transaldolase, gene tal (CJJ81176_0307), UniProt A1VY04, EC 2.2.1.2
  D-sedoheptulose 7-phosphate + D-glyceraldehyde 3-phosphate = D-erythrose 4-phosphate + beta-D-fructose 6-phosphate [RHEA:17053]
  Location: Cytoplasm
  Evidence for the pathway: by sequence model

Pathway: pentose phosphate pathway (carbohydrate degradation) in Campylobacter jejuni subsp. jejuni serotype O:23/36 (strain 81-176).
